Increased Respiratory irritability and Chronic Cough, leads to Trigeminal and/or vagal nerve excitation causes Airway Hyper-responsiveness,Cough, Dyspnea
Key event relationship 1770, AOP-Wiki
Upstream event: Increased Respiratory irritability and Chronic Cough,
Downstream event: Trigeminal and/or vagal nerve excitation causes Airway Hyper-responsiveness,Cough, Dyspnea

Part of:
- Volatile Organic Chemicals Activate TRPA1 Receptor to Induce Sensory Pulmonary Irritation (AOP 196)